mono-(2-ethylhexyl)phthalate (part 1 of 11)
Mus musculus, Comparative Toxicogenomics Database, MeSH C016599

Mono-(2-ethylhexyl)phthalate results in decreased expression of mRNA:
- Abca7, Abcb1b, Abcc10, Acoxl, Acsl4, Adam22, Adam23, Adamts4, Adarb2, Adcy4, Adcy7, Adgre4, Adora1, Adra1d, Agtr1b, Ahcy, Akt1s1, Antxr2, Ascc3, Atp12a, Atp1a3, Atp8b4, Avpi1, B3galt2, Baz1a, Bean1, Bhmt, Bicra, Bpifb6, Brsk1, C1qtnf6, Cabp1, Ccrl2, Cd109, Cdhr2, Cdkn1a, Clasp2, Cldn18, Clstn3, Cmtm2b, Cntn3, Cntnap5a, Col12a1, Cpa5, Cpt1a, Crhbp, Cubn, Cyp11a1, Cyp2d12, Dgkb, Dhcr7, Disp3, Dock5, Dpep1, Dpep2, Dpy19l1, Dpysl4, Dsc2, Dusp1, Ebf3, Ecm1, Efhd1, Egf, Enox1, Epdr1, Ephx2, F10, Fads6, Faim2, Far1, Fbln2, Fbxl22, Fdps, Fdx1, Fdxr, Fer1l5, Fkbp1a, Fkbp5, Fmnl3, Frmd5, Galnt13, Galnt7, Gamt, Gask1b, Ggh, Gm2a, Gpld1, Gpr141, Gpx3, Grin3b, Gulp1, H2-Q10, Hace1, Hccs, Hmgcs1, Homer3, Hycc1, Idh1, Igf2bp1, Ikbkg, Il16, Il27ra, Itga3, Itgb3, Itgb4, Itih1, Jakmip3, Jarid2, Kalrn, Kcnab3, Kcnj16, Kl, Klhdc4, Klra6, Kmo, Lgals7, Lgmn, Lgr4, Lhcgr, Lipg, Loxl2, Lpcat3, Lrrc66, Lrrfip1, Ltbp1, Ly75, Mapkapk3, Mbd3l2, Mbp, Mdga1, Mep1b, Mgst2, Mmel1, Mmp19, Mov10l1, Mtmr7, Muc5b, Mvd, Myh8, Myo7a, Nalcn, Ncan, Ncoa7, Noc4l, Nr1h4, Nr4a1, Nrcam, Nrn1, Nsun7, Nup210l (PMID 22401849)
- Oat, Or4a78, Or4a79, Ott, Oxtr, Parvb, Pcolce, Pcsk7, Pcyt1a, Pde4d, Pdlim2, Pdzrn4, Pex1, Pik3c2g, Piwil4, Plb1, Plcb2, Plin5, Popdc1, Popdc3, Prkca, Prlr, Prph, Ptk2b, Rab27a, Rabggta, Rasal1, Recql, Rgs6, Rgs7, Rhod, Rnf123, Rnf180, Rora, Rpp25, Rrad, Rragd, Runx2, Ryr1, Scarb1, Scg3, Scn1a, Sema3d, Sema4g, Sgk1, Sgtb, Sh3bgr, Shkbp1, Sis, Slc10a7, Slc12a8, Slc17a1, Slc25a30, Slc26a3, Slc35d2, Slc4a10, Slc5a4a, Slc6a2, Slit1, Slit3, Soat2, Sorbs2, Spag1, Sptbn5, St8sia5, Stab2, Star, Tecrl, Timp1, Tle2, Tll2, Tm7sf2, Tmed5, Tmem62, Tmem71, Tmem86a, Tmprss15, Tnfrsf12a, Tns3, Tnxb, Tpst2, Trp53inp2, Tssc4, Ttyh2, Tubb6, Txndc2, Ube2u, Ubqlnl, Ulk1, Unc13d, Upf1, Zfat, Zfp27, Zfp52 (PMID 22401849)
- Akap4, Alppl2, Aqp12, Asic4, Atp6v0a4, Bmper, Catsper4, Cd74, Ciita, Ckm, Cnmd, Cntnap2, Comp, Cyp11b1, Dync1i1, Egr3, Elovl2, Fam81b, Flt3, Foxd3, Foxr1, Gjb3, Grem1, Grin2c, Grm7, H2-Ab1, H2-Eb1, Hamp2, Hephl1, Igha, Il9r, Kcne1, Kcng2, Khdc3, Kndc1, Krt17, Krt42, Lhx1, Lrrc36, Lrrc75b, Lypd9, Mafa, Minar1, Miox, Mug2, Mug3-ps, Mylk2, Nodal, Or2ak4, Otx2, Pcdh8, Pdgfa, Cimap3, Pmaip1, Prrt3, Rhox8, Rtn4r, Serpina16, Sgpp2, Shh, Sidt1, Slc12a1, Slc13a2, Slc13a2os, Slc9a3, Spn, Sstr3, Triml1, Zar1 (PMID 36189433)
- Ccna2, Ccnb2, Ccnd1, Cdc45, Cdc6, E2f1, Lig1, Mcm3, Mcm4, Mcm7, Pcna, Pold1, Pole, Prim1, Rrm1, Rrm2 (PMID 33162236)
- Abi1, Cndp2, Crygd, Ctps2, Krtcap2, Mea1, Med27, Mmp11, Prpf31, Pycr3, Wars1, Zfp787 (PMID 20463053)
- Aldh2, Anxa2, C2, Cd36, Csrp1, Ftmt, Mylk, Spam1, Tbc1d9b (PMID 38113427)
- Sirt1, Sirt2, Sirt3, Sirt4, Sirt5, Sirt6, Sirt7 (PMID 31016965)
- Ndufa3, Ndufa6, Ndufa7, Ndufs5, Rdh1, Slc7a9 (PMID 27167697)
- Cyp1a1, Cyp1b1, Fshb, Gnrhr, Lhb (PMID 34954075)
- Dach2, Dyrk4, Gdap1l1, Mamdc2, Saa3 (PMID 26445464)
- Fasn, Irs1, Klf15, Pparg (PMID 25543134)
- Mettl14, Mettl3, Mir202, Mir877 (PMID 31875672)
- Asah1, Ccna1, Pou5f1 (PMID 28042535)
- Ccnd2, Cdk4, Cyp19a1 (PMID 19874833)
- Egln1, Egln3, Gpx4 (PMID 34863575)
- Acadm, Myog, Ppargc1a (PMID 32255176)
- Prdm16, Prkag2, Trpv1 (PMID 32522588)
- Ptgds, Ptges, Ptgs1 (PMID 34942354)
- Akt1, Pik3r1 (PMID 37975621)
- Alkbh5, Fto (PMID 36174712)
- Bcl2, Ccne1 (PMID 23077170)
- Bcl2l10, Bok (PMID 24412242)
- Dmp1, Sp7 (PMID 25777084)
- Gadd45g, Igf1 (PMID 33360214)
- Hsd11b1, Hsd11b2 (PMID 37886449)
- Nsdhl, Sfrp4 (PMID 37364752)
- Cyp17a1 (PMID 24393508)
- Diablo (PMID 18755736)
- Hsd3b1 (PMID 25810477)
- Mfn2 (PMID 37692514)
- mt-Nd1 (PMID 20438828)
- Nr2f2 (PMID 27181934)
- Timp2 (PMID 21832167)

Mono-(2-ethylhexyl)phthalate results in increased expression of mRNA:
- Abca12, Abca4, Abcb9, Abcc6, Acap1, Adamts20, Afm, Agbl3, Aifm3, Ank1, Ano9, Artn, Atf7ip2, Atp13a4, Atp6v1c2, Atp9b, Atrnl1, Brd3, C8a, Camk1d, Ccdc27, Cdh23, Ces1e, Chd5, Cnga2, Cnga4, Cntrl, Col25a1, Col2a1, Col4a6, Crhr2, Dach1, Dcaf8l, Dmd, Dnah14, Dnah8, Dnmt1, Dock10, Dpp6, Dst, Eif5b, Erbb4, Fcgbp, Gabbr2, Gdpd4, Gga2, Hecw2, Iqgap2, Kdm5d, Kif21b, Kif5c, Kif6, Klra13-ps, Klra17, Kndc1, Large2, Lgi1, Lima1, Llgl2, Mageb18, Mapt, Mixl1, Mpo, Mroh2b, Mup4, Mybpc2, Myo15a, Myom3, Naip5, Nbeal2, Nek1, Nlrp1c-ps, Npc1l1, Nphp4, Nrap, Nrg1, Nxf7, Otoa, Otog, Pacs1, Pah, Pde6c, Pdilt, Per2, Per3, Pira11, Pkhd1, Plaat3, Plscr2, Prkag3, Ptpn18, Ptprd, Ptprh, Qrich2, Ranbp17, Rasgef1c, Rasgrf2, Rbm44, Rimbp2, Rims1, Rph3a, Scn9a, Slc13a1, Slc25a48, Slc38a11, Slc5a11, Slc5a9, Slco6b1, Spta1, Sptbn2, Sptbn4, Sstr1, Taf1, Tcra, Tdrd9, Tesmin, Tgm1, Th, Tmem145, Tnfrsf11a, Tpte, Trim54, Ttn, Ush1c, Wdr17, Wnk2, Zan (PMID 22401849)
- Actb, Arl6ip1, Atf2, Bscl2, Bysl, Casp8ap2, Cdc73, Celsr1, Cyp2c39, Dck, Ddit4, Eea1, Egr1, Eif2s2, Eif3j1, Fam98a, Fbxl3, Fcgr1, Fos, Fzd3, Gata6, Hipk2, Ifnb1, Ifrd1, Junb, Kif5b, Luc7l3, Mbtd1, Mdm2, Mybbp1a, N4bp1, Ndufaf4, Nfatc2, Nhsl3, Nr4a1, Pbrm1, Pdcd6, Phf7, Pou6f1, Pptc7, Ptpru, Ptrh2, Rbm25, Rbm39, Rcan1, Riok1, Rock2, Sart3, Sbno1, Sc5d, Socs5, Ss18, Taf1d, Tardbp, Tcf7l2, Trim41, Usp9x, Wdr43, Yme1l1, Zfp617, Zzz3 (PMID 20463053)
- Acp7, Agmat, Bik, Ccdc3, Cstdc1, Cytip, Dct, Diras2, Etv4, Hcrtr1, Hepacam, Hmgcs2, Ly6a, Ly6c1, Mpzl2, Mybphl, Myo7b, Myoz2, Nr4a3, Pax2, Pcsk9, Pde2a, Pitx3, Plxnb3, Rnf222, Scn3b, Shbg, Shc4, Slc25a34, Slc52a3, Slc6a14, Slc9a2, Sowahb, Sowahd, Stk32c, Tinagl1, Trim72, Tspan32, Vsig1, Vxn (PMID 36189433)
- Acaa1b, Acaa2, Acadm, Acox1, Adipor2, Cidea, Cox7a1, Cpt2, Cyc1, Ech1, Eci1, Hadha, Hsdl2, Mlycd, Pex1, Pex16, Pex19, Prkab2, Slc25a20, Tfam, Ucp1 (PMID 32522588)
- Aldh1a1, Angptl4, Deptor, Fdps, Gsto2, Mmab, Mvd, Nos3, Pdk4, Pmvk, Sema3b (PMID 26445464)
- Mettl14, Mettl16, Mettl3, Mettl4, Wtap, Ythdc1, Ythdc2, Ythdf1, Ythdf2, Ythdf3 (PMID 36174712)
- Cat, Ehmt1, Eif4e2, Foxo3, Nfe2l2, Rb1cc1, Sirt1, Sod2 (PMID 33360214)
- Cebpa, Cebpb, Irs2, Lipe, Ppargc1a, Prkaca, Sirt3, Slc2a4 (PMID 25543134)
- Acsl4, Arnt, Fth1, Gclc, Gclm, Hif1a, Slc7a11 (PMID 34863575)
- Bbc3, Casp3, Cdkn1a, Ddit3, Gadd45a, Ptgs2, Tnfrsf10b (PMID 33162236)
- Dll4, Fas, Hes1, Jag2, Notch1, Notch3, Notch4 (PMID 33091777)
- Ccl2, Cxcl1, Il6, Ins1, Pck1, Tnf (PMID 27384973)
- Chaf1a, Or10ag59, Scgb2b22-ps, Serpina3n, Snrnp35, Tapbp (PMID 38113427)
- Mir101a, Mir16-1, Mir362, Mir501, Mir532, Mir542 (PMID 31875672)
- Apc, Atp1a3, Cyp51, Ebp, Fn1 (PMID 37364752)
- Cpt1b, Esrra, Foxo1, Hmox1, Ucp2 (PMID 32255176)
- Fabp4, Fasn, Lpl, Pparg (PMID 22953781)
- Cyp11a1, Star, Tspo (PMID 27181934)
- Fgfr3, Fgfr4, Slc2a1 (PMID 31009676)
- Bcl2l1, Nfkb1 (PMID 18755736)
- Fgf21, Ppara (PMID 20123618)
- Mff, PARK (PMID 37692514)
- Aifm1 (PMID 24412242)
- Bax (PMID 23077170)
- Cd36 (PMID 35421560)
- Gpx4 (PMID 37975621)
- Il1b (PMID 31016965)
- Jun (PMID 8764118)
- Plin1 (PMID 25777084)
- Sod1 (PMID 20438828)
- Stra8 (PMID 34942354)
- Tet3 (PMID 36535558)

Mono-(2-ethylhexyl)phthalate results in increased expression of protein:
- Akt1, Anxa6, Arhgdig, Aurka, Cacnb1, Cald1, Cask, Casp2, Cbl, Cdk1, Cdk2, Chek2, Clns1a, Comt, Cpe, Ctbp1, Dclk1, Dtna, Dynll1, Eif5a, Eif6, Espn, Fkbp1a, Golga2, Grb2, Gsn, Jup, Khdrbs1, Ksr1, Lig3, Mapk1, Mapk14, Mapk3, Marco, Mtx1, Nr4a2, Pkn1, Prkar1a, Prkar1b, Prkar2b, Rabep1, Sh2b1, Smarcd1, Smn1, Stat5a, Ube2i, Ywhae (PMID 20463053)
- Acsl1, Adipoq, Ahsg, Dhrs4, Fabp4, Fasn, Gpd1, Gstm1, Mif, Plin1, Plin4 (PMID 27384973)
- Cebpb, Dll1, Dll4, Hes1, Jag1, Jag2, Notch2 (PMID 33091777)
- Diablo, Hspa9, Itpr3, Mcu, Mfn2, Nqo1, Vdac1 (PMID 39307383)
- Acsl4, Arnt, Fth1, Hmox1, Slc7a11 (PMID 34863575)
- Atf6, Cox4i1, PARK, Pink1, Sod1 (PMID 37692514)
- Bax, Casp1, Casp8, Il10, Il1b (PMID 37286014)
- Dazl, Ddx4, Kit, Zbtb16, Stra8 (PMID 37364752)
- Cat, Nfe2l2, Ptgs2, Sod2 (PMID 33360214)
- Cdkn1a, Gadd45a, Tnfrsf10b, Trp53 (PMID 33162236)
- Bcl2l11, Ero1a, Hspa5 (PMID 37979351)
- Casp3, Gpx4 (PMID 37975621)
- Nlrp3, Pycard (PMID 31016965)
- Bcl2l1 (PMID 18755736)
- Cd163 (PMID 22143055)
- Fas (PMID 12490136)
- Fshb (PMID 22401849)
- Gapdh (PMID 25543134)
- H2ax (PMID 38563870)
- Hif1a (PMID 34627990)
- Insl3 (PMID 24393508)
- Lpcat3 (PMID 38050670)
- Mettl3 (PMID 36174712)
- Pdk4 (PMID 32522588)
- Star (PMID 25677926)
- Trp53 (PMID 20659492)

Mono-(2-ethylhexyl)phthalate results in decreased expression of protein:
- Ache, Akap11, Bax, Ccnd3, Cd247, Cdkn1b, Cit, Cog1, Dap3, Dffa, Dsg2, Dyrk1b, Ecd, Gfap, Gosr2, Gstp1, Gtf2b, Hsp90aa1, Hspa5, Igfbp3, Ikbkg, Irak1, Kif11, Kifap3, Lrp1, Lrrfip1, Map2k1, Mcc, Msh2, Msh6, Mxi1, Mybbp1a, Nbn, Nfkbie, Pcyox1, Plcg1, Pold1, Ppp1r10, Prkca, Psmc5, Ptprf, Ran, Rap1a, Rasal1, Rps6kb1, Shc3, Sort1, Stat1, Stat3, Stat5a, Stat6, Stx8, Supt5, Tead1, Tmpo, Tnpo1, Ube4b, Xrcc6, Zap70 (PMID 20463053)
- Cdh1, Cdh2, Cldn11, Cldn5, Ctnnb1, Jup, Ocln, Tjp1, Vim (PMID 36087924)
- Nanog, Nanos3, Pcna, Pou5f1, Prdm14, Wnt10a, Wnt9a (PMID 37364752)
- Sirt1, Sirt2, Sirt3, Sirt4, Sirt5, Sirt6, Sirt7 (PMID 31016965)
- Pot1a, Pot1b, Tert, Terf1, TRF2 (PMID 36174712)
- Egln1, Egln3, Gpx4 (PMID 34863575)
- Gja1, Hmox1, Nfe2l2 (PMID 39360521)
- Bcl2, Pik3r1 (PMID 37975621)
- Cebpa, Timp2 (PMID 21832167)
- Mettl14, Scarb1 (PMID 31875672)
- Alpl (PMID 25777084)
- Cyp11a1 (PMID 34627990)
- Il10 (PMID 37692514)
- Irs1 (PMID 31009676)
- Ndufb8 (PMID 32255176)
- Pten (PMID 25810477)
- Ptgs1 (PMID 34942354)

Mono-(2-ethylhexyl)phthalate affects the expression of mRNA:
- Atp6v1h, Cadm1, Cbs, Cfap184, Ccnd1, Ccno, Cd109, Cd24a, Cd40, Chrd, Chrna9, Cth, Derl3, Efcab10, Epb41l1, Epb41l3, Foxa1, Foxd4, Foxj1, Has2, Hsd11b2, Irx3, Irx5, Kif27, Klf10, Klf11, Lbh, Lgr5, Lhpp, Lrig1, Lrrc4, Lrrc56, Mak, Mt1, Mt2, Ndrg1, Nme5, Nrep, Odad4, Oxct1, Plin2, Pls1, Ppp1r18, Ppp1r1a, Rbbp7, Rbmx, Rpl23, Rsph4a, Rsph9, Sec14l4, Six2, Slc25a38, Smad7, Specc1, Spef1, Tox3, Trim6, Txnip, Uap1l1, Wdr6, Wnt8a, Zcchc18, Zfp185, Zfp771 (PMID 21195148)
- Apln, Cpt1a, Cycs, Nrf1, Ppargc1b (PMID 32522588)
- Folr1, Ttpa, Uqcr11 (PMID 27167697)
- Abcc2, Neb (PMID 22401849)
- Cyp19a1, Hsd17b1 (PMID 25810477)
- Hsd3b1, Insl3 (PMID 24393508)
- Tm7sf2, Wnt10a (PMID 37364752)
- Srebf1 (PMID 27181934)

Mono-(2-ethylhexyl)phthalate results in increased phosphorylation of protein:
- Eif2ak3, Ern1 (PMID 37692514)
- Mtor, Rps6 (PMID 37286014)
- Akt1 (PMID 18755736)
- Celsr2 (PMID 16484285)
- Eif2a (PMID 37979351)
- H2ax (PMID 36174712)
- Lipe (PMID 30648648)

Mono-(2-ethylhexyl)phthalate affects the expression of protein:
- Cav1, Ninj1, Prkci, Rin1 (PMID 20463053)
- Bcl2 (PMID 37286014)
- Cycs (PMID 39307383)

Mono-(2-ethylhexyl)phthalate results in increased secretion of protein:
- Ifng, Il2 (PMID 37886449)
- Fgf21 (PMID 31009676)
- Il1b (PMID 31016965)
- Pgr (PMID 30648648)
- Tnf (PMID 22143055)

Mono-(2-ethylhexyl)phthalate results in increased activity of protein:
- Ppara, Pparg (PMID 10581215)
- Akt1 (PMID 18755736)
- Casp3 (PMID 19720108)
- Cat (PMID 23077170)

Mono-(2-ethylhexyl)phthalate results in decreased phosphorylation of protein:
- Akt1 (PMID 37975621)
- Gsk3b (PMID 37364752)
- Ptk2 (PMID 20463053)

Mono-(2-ethylhexyl)phthalate analog results in increased expression of mRNA:
- Fabp4, Plin1 (PMID 25777084)

Mono-(2-ethylhexyl)phthalate analog results in decreased expression of protein:
- Alpl (PMID 25777084)

Mono-(2-ethylhexyl)phthalate results in increased cleavage of protein:
- Casp3 (PMID 39307383)

Mono-(2-ethylhexyl)phthalate affects the transport of protein:
- Celsr2 (PMID 16484285)

Mono-(2-ethylhexyl)phthalate results in decreased activity of protein:
- Gpx1 (PMID 20659492)

Mono-(2-ethylhexyl)phthalate affects the localization of protein:
- Myc (PMID 21832167)

Mono-(2-ethylhexyl)phthalate analog results in increased activity of protein:
- Pparg (PMID 25777084)

Mono-(2-ethylhexyl)phthalate results in increased expression of protein modified form:
- Rela (PMID 31016965)

Mono-(2-ethylhexyl)phthalate results in decreased methylation of mRNA:
- Sec62 (PMID 31875672)

Mono-(2-ethylhexyl)phthalate analog results in decreased expression of mRNA:
- Sp7 (PMID 25777084)

Mono-(2-ethylhexyl)phthalate results in increased expression of protein alternative form:
- Xbp1 (PMID 37692514)

Interactions in context:
- [mono-(2-ethylhexyl)phthalate co-treated with Tretinoin] results in decreased expression of A2M mRNA (PMID 36189433)
- [mono-(2-ethylhexyl)phthalate co-treated with Tretinoin] results in increased expression of ABCA12 mRNA (PMID 36189433)
- [mono-(2-ethylhexyl)phthalate co-treated with Tretinoin] results in decreased expression of ABCB11 mRNA (PMID 36189433)
- [mono-(2-ethylhexyl)phthalate co-treated with Tretinoin] results in decreased expression of ABCB5 mRNA (PMID 36189433)
- [mono-(2-ethylhexyl)phthalate co-treated with CGA protein] results in increased expression of ABR protein (PMID 20463053)
- [mono-(2-ethylhexyl)phthalate co-treated with CGA protein] results in decreased expression of ABT1 mRNA (PMID 20463053)
- [mono-(2-ethylhexyl)phthalate co-treated with Tretinoin] results in increased expression of ACE2 mRNA (PMID 36189433)
- [mono-(2-ethylhexyl)phthalate co-treated with Tretinoin] results in decreased expression of ACKR1 mRNA (PMID 36189433)
- [mono-(2-ethylhexyl)phthalate co-treated with Tretinoin] results in increased expression of ACKR3 mRNA (PMID 36189433)
- [mono-(2-ethylhexyl)phthalate co-treated with Tretinoin] results in increased expression of ACKR4 mRNA (PMID 36189433)
- [mono-(2-ethylhexyl)phthalate co-treated with CGA protein] results in decreased expression of ACOT9 mRNA (PMID 20463053)
- [mono-(2-ethylhexyl)phthalate co-treated with Tretinoin] results in increased expression of ACP5 mRNA (PMID 36189433)
- [mono-(2-ethylhexyl)phthalate co-treated with Tretinoin] results in increased expression of ACP7 mRNA (PMID 36189433)
- ferrostatin-1 inhibits the reaction [mono-(2-ethylhexyl)phthalate results in increased expression of ACSL4 protein] (PMID 34863575, 38050670)
- HIF1A gene mutant form inhibits the reaction [mono-(2-ethylhexyl)phthalate results in increased expression of ACSL4 protein] (PMID 34863575)
- [mono-(2-ethylhexyl)phthalate co-treated with Tretinoin] results in increased expression of ACSS2 mRNA (PMID 36189433)
- [Diethylhexyl Phthalate results in increased abundance of mono-(2-ethylhexyl)phthalate] which results in decreased expression of ACTA2 mRNA (PMID 38730545)
- [Diethylhexyl Phthalate results in increased abundance of mono-(2-ethylhexyl)phthalate] which results in decreased expression of ACTG1 mRNA (PMID 38730545)
- [mono-(2-ethylhexyl)phthalate co-treated with Tretinoin] results in decreased expression of ACTN2 mRNA (PMID 36189433)
- [monoethyl phthalate co-treated with mono-(2-ethylhexyl)phthalate co-treated with monobutyl phthalate co-treated with monoisononylphthalate co-treated with mono-isobutyl phthalate co-treated with mono-benzyl phthalate] affects the expression of ACVR1C mRNA (PMID 39752319)
- [mono-(2-ethylhexyl)phthalate co-treated with Tretinoin] results in decreased expression of ACVRL1 mRNA (PMID 36189433)
- [mono-(2-ethylhexyl)phthalate co-treated with Tretinoin] results in increased expression of ADAM33 mRNA (PMID 36189433)
- [mono-(2-ethylhexyl)phthalate co-treated with Tretinoin] results in decreased expression of ADAMTS17 mRNA (PMID 36189433)
- [mono-(2-ethylhexyl)phthalate co-treated with Tretinoin] results in increased expression of ADAMTS18 mRNA (PMID 36189433)
- [mono-(2-ethylhexyl)phthalate co-treated with Tretinoin] results in decreased expression of ADAMTS5 mRNA (PMID 36189433)
- [mono-(2-ethylhexyl)phthalate co-treated with Tretinoin] results in decreased expression of ADAMTS6 mRNA (PMID 36189433)
- [mono-(2-ethylhexyl)phthalate co-treated with Tretinoin] results in increased expression of ADAMTSL4 mRNA (PMID 36189433)
- [mono-(2-ethylhexyl)phthalate co-treated with Tretinoin] results in increased expression of ADGRF3 mRNA (PMID 36189433)
- [mono-(2-ethylhexyl)phthalate co-treated with Tretinoin] results in decreased expression of ADGRG1 mRNA (PMID 36189433)
- [mono-(2-ethylhexyl)phthalate co-treated with Tretinoin] results in increased expression of ADGRG2 mRNA (PMID 36189433)
- [mono-(2-ethylhexyl)phthalate co-treated with Tretinoin] results in increased expression of ADGRG6 mRNA (PMID 36189433)
- [mono-(2-ethylhexyl)phthalate co-treated with Tretinoin] results in increased expression of ADM mRNA (PMID 36189433)
- [mono-(2-ethylhexyl)phthalate co-treated with Tretinoin] results in increased expression of ADM2 mRNA (PMID 36189433)
- [mono-(2-ethylhexyl)phthalate co-treated with Tretinoin] results in increased expression of ADRA1A mRNA (PMID 36189433)
- [mono-(2-ethylhexyl)phthalate co-treated with Tretinoin] results in increased expression of ADRA1B mRNA (PMID 36189433)
- [mono-(2-ethylhexyl)phthalate co-treated with Tretinoin] results in decreased expression of AFP mRNA (PMID 36189433)
- [mono-(2-ethylhexyl)phthalate co-treated with Tretinoin] results in increased expression of AGMAT mRNA (PMID 36189433)
- [mono-(2-ethylhexyl)phthalate co-treated with Tretinoin] results in increased expression of AGT mRNA (PMID 36189433)
- [mono-(2-ethylhexyl)phthalate co-treated with Tretinoin] results in increased expression of AGTR1A mRNA (PMID 36189433)
- [monoethyl phthalate co-treated with mono-(2-ethylhexyl)phthalate co-treated with mono-isobutyl phthalate co-treated with monoisononylphthalate co-treated with mono-benzyl phthalate] affects the expression of AHR mRNA (PMID 31884101)
- [monoethyl phthalate co-treated with mono-(2-ethylhexyl)phthalate co-treated with mono-isobutyl phthalate co-treated with monoisononylphthalate co-treated with mono-benzyl phthalate] affects the expression of AHRR mRNA (PMID 31884101)
- Estradiol affects the reaction [mono-(2-ethylhexyl)phthalate results in increased expression of AIFM1 mRNA] (PMID 24412242)
- [monoethyl phthalate co-treated with mono-(2-ethylhexyl)phthalate co-treated with mono-isobutyl phthalate co-treated with monoisononylphthalate co-treated with mono-benzyl phthalate] results in increased expression of AIFM1 mRNA (PMID 31884101)
- [mono-(2-ethylhexyl)phthalate co-treated with Tretinoin] results in increased expression of AK7 mRNA (PMID 36189433)
- [mono-(2-ethylhexyl)phthalate co-treated with CGA protein] results in decreased expression of AKAP1 protein (PMID 20463053)
- [mono-(2-ethylhexyl)phthalate co-treated with Tretinoin] results in decreased expression of AKAP4 mRNA (PMID 36189433)
- AKT1 protein affects the reaction [mono-(2-ethylhexyl)phthalate results in increased expression of BCL2L1 mRNA] (PMID 18755736)
- AKT1 protein affects the reaction [mono-(2-ethylhexyl)phthalate results in increased expression of BCL2L1 protein] (PMID 18755736)
- AKT1 protein affects the reaction [mono-(2-ethylhexyl)phthalate results in increased expression of NFKB1 mRNA] (PMID 18755736)
- AKT1 protein affects the susceptibility to mono-(2-ethylhexyl)phthalate (PMID 18755736)
- Melatonin inhibits the reaction [mono-(2-ethylhexyl)phthalate results in decreased expression of AKT1 mRNA] (PMID 37975621)
- Melatonin inhibits the reaction [mono-(2-ethylhexyl)phthalate results in decreased phosphorylation of AKT1 protein] (PMID 37975621)
- mono-(2-ethylhexyl)phthalate inhibits the reaction [INS protein results in increased expression of and results in increased phosphorylation of AKT1 protein] (PMID 31009676)
- [mono-(2-ethylhexyl)phthalate co-treated with Tretinoin] results in decreased expression of ALDH1A1 mRNA (PMID 36189433)
- [monoethyl phthalate co-treated with mono-(2-ethylhexyl)phthalate co-treated with monobutyl phthalate co-treated with monoisononylphthalate co-treated with mono-isobutyl phthalate co-treated with mono-benzyl phthalate] affects the expression of ALDH1B1 mRNA (PMID 39752319)
- mono-(2-ethylhexyl)phthalate affects the reaction [[Dexamethasone co-treated with Ascorbic Acid co-treated with beta-glycerophosphoric acid] affects the expression of ALPL mRNA] (PMID 28921615)
- [mono-(2-ethylhexyl)phthalate co-treated with Tretinoin] results in decreased expression of ALPPL2 mRNA (PMID 36189433)
- [mono-(2-ethylhexyl)phthalate co-treated with Tretinoin] results in decreased expression of ALX4 mRNA (PMID 36189433)
- [mono-(2-ethylhexyl)phthalate co-treated with Tretinoin] results in decreased expression of AMH mRNA (PMID 36189433)
- [mono-(2-ethylhexyl)phthalate co-treated with Tretinoin] results in increased expression of ANGPT4 mRNA (PMID 36189433)
- [Diethylhexyl Phthalate results in increased abundance of mono-(2-ethylhexyl)phthalate] which results in increased expression of ANGPTL4 mRNA (PMID 38730545)
- [monoethyl phthalate co-treated with mono-(2-ethylhexyl)phthalate co-treated with monobutyl phthalate co-treated with monoisononylphthalate co-treated with mono-isobutyl phthalate co-treated with mono-benzyl phthalate] affects the expression of ANGPTL4 mRNA (PMID 39752319)
- [mono-(2-ethylhexyl)phthalate co-treated with Tretinoin] results in increased expression of ANGPTL8 mRNA (PMID 36189433)
- [mono-(2-ethylhexyl)phthalate co-treated with Tretinoin] results in increased expression of ANK3 mRNA (PMID 36189433)
- [mono-(2-ethylhexyl)phthalate co-treated with Tretinoin] results in increased expression of ANKRD34B mRNA (PMID 36189433)
- [mono-(2-ethylhexyl)phthalate co-treated with Tretinoin] results in decreased expression of ANKRD63 mRNA (PMID 36189433)
- [monoethyl phthalate co-treated with mono-(2-ethylhexyl)phthalate co-treated with monobutyl phthalate co-treated with monoisononylphthalate co-treated with mono-isobutyl phthalate co-treated with mono-benzyl phthalate] affects the expression of ANLN mRNA (PMID 39752319)
- [mono-(2-ethylhexyl)phthalate co-treated with Tretinoin] results in increased expression of ANO9 mRNA (PMID 36189433)
- [mono-(2-ethylhexyl)phthalate co-treated with CGA protein] results in decreased expression of ANXA1 mRNA (PMID 20463053)
- [monoethyl phthalate co-treated with mono-(2-ethylhexyl)phthalate co-treated with monobutyl phthalate co-treated with monoisononylphthalate co-treated with mono-isobutyl phthalate co-treated with mono-benzyl phthalate] affects the expression of ANXA3 mRNA (PMID 39752319)
- [mono-(2-ethylhexyl)phthalate co-treated with CGA protein] results in increased expression of ANXA6 protein (PMID 20463053)
- [mono-(2-ethylhexyl)phthalate co-treated with Tretinoin] results in increased expression of ANXA9 mRNA (PMID 36189433)
- [mono-(2-ethylhexyl)phthalate co-treated with CGA protein] results in decreased expression of AP3M1 protein (PMID 20463053)
- [mono-(2-ethylhexyl)phthalate co-treated with Tretinoin] results in decreased expression of APBA2 mRNA (PMID 36189433)
- [Diethylhexyl Phthalate results in increased abundance of mono-(2-ethylhexyl)phthalate] which results in decreased expression of APOE mRNA (PMID 38730545)
- [mono-(2-ethylhexyl)phthalate co-treated with Tretinoin] results in decreased expression of AQP12 mRNA (PMID 36189433)
- [monoethyl phthalate co-treated with mono-(2-ethylhexyl)phthalate co-treated with mono-isobutyl phthalate co-treated with monoisononylphthalate co-treated with mono-benzyl phthalate] results in decreased expression of AR mRNA (PMID 31884101)
- [mono-(2-ethylhexyl)phthalate co-treated with Tretinoin] results in increased expression of ARAP2 mRNA (PMID 36189433)
- [monoethyl phthalate co-treated with mono-(2-ethylhexyl)phthalate co-treated with monobutyl phthalate co-treated with monoisononylphthalate co-treated with mono-isobutyl phthalate co-treated with mono-benzyl phthalate] affects the expression of ARHGAP11A mRNA (PMID 39752319)
- [mono-(2-ethylhexyl)phthalate co-treated with Tretinoin] results in decreased expression of ARHGAP9 mRNA (PMID 36189433)
- [mono-(2-ethylhexyl)phthalate co-treated with Tretinoin] results in decreased expression of ARHGEF37 mRNA (PMID 36189433)
- [mono-(2-ethylhexyl)phthalate co-treated with Tretinoin] results in decreased expression of ARHGEF4 mRNA (PMID 36189433)
- [mono-(2-ethylhexyl)phthalate co-treated with Tretinoin] results in increased expression of ARL4D mRNA (PMID 36189433)
- [monoethyl phthalate co-treated with mono-(2-ethylhexyl)phthalate co-treated with mono-isobutyl phthalate co-treated with monoisononylphthalate co-treated with mono-benzyl phthalate] affects the expression of ARNT mRNA (PMID 31884101)
- [mono-(2-ethylhexyl)phthalate co-treated with Tretinoin] results in decreased expression of ASB14 mRNA (PMID 36189433)
- [monoethyl phthalate co-treated with mono-(2-ethylhexyl)phthalate co-treated with monobutyl phthalate co-treated with monoisononylphthalate co-treated with mono-isobutyl phthalate co-treated with mono-benzyl phthalate] affects the expression of ASF1B mRNA (PMID 39752319)
- [mono-(2-ethylhexyl)phthalate co-treated with Tretinoin] results in decreased expression of ASIC4 mRNA (PMID 36189433)
- [mono-(2-ethylhexyl)phthalate co-treated with Tretinoin] results in increased expression of ASNS mRNA (PMID 36189433)
- [monoethyl phthalate co-treated with mono-(2-ethylhexyl)phthalate co-treated with monobutyl phthalate co-treated with monoisononylphthalate co-treated with mono-isobutyl phthalate co-treated with mono-benzyl phthalate] affects the expression of ASPM mRNA (PMID 39752319)
- [mono-(2-ethylhexyl)phthalate co-treated with Tretinoin] results in decreased expression of ASPN mRNA (PMID 36189433)
- [mono-(2-ethylhexyl)phthalate co-treated with Tretinoin] results in decreased expression of ASS1 mRNA (PMID 36189433)
- [monoethyl phthalate co-treated with mono-(2-ethylhexyl)phthalate co-treated with monobutyl phthalate co-treated with monoisononylphthalate co-treated with mono-isobutyl phthalate co-treated with mono-benzyl phthalate] affects the expression of ATF3 mRNA (PMID 39752319)
- 4-phenylbutyric acid inhibits the reaction [mono-(2-ethylhexyl)phthalate results in increased expression of ATF6 protein] (PMID 37692514)
- Acetylcysteine inhibits the reaction [mono-(2-ethylhexyl)phthalate results in increased expression of ATF6 protein] (PMID 37692514)
- [mono-(2-ethylhexyl)phthalate co-treated with Tretinoin] results in decreased expression of ATP6V0A4 mRNA (PMID 36189433)
- [mono-(2-ethylhexyl)phthalate co-treated with Tretinoin] results in decreased expression of ATP6V1C2 mRNA (PMID 36189433)
- [mono-(2-ethylhexyl)phthalate co-treated with Tretinoin] results in increased expression of ATP8B1 mRNA (PMID 36189433)
- [mono-(2-ethylhexyl)phthalate co-treated with CGA protein] results in decreased expression of ATXN2 protein (PMID 20463053)
- [mono-(2-ethylhexyl)phthalate co-treated with CGA protein] results in increased expression of AURKA protein (PMID 20463053)
- [monoethyl phthalate co-treated with mono-(2-ethylhexyl)phthalate co-treated with monobutyl phthalate co-treated with monoisononylphthalate co-treated with mono-isobutyl phthalate co-treated with mono-benzyl phthalate] affects the expression of AURKA mRNA (PMID 39752319)
- [mono-(2-ethylhexyl)phthalate co-treated with Tretinoin] results in increased expression of AURKC mRNA (PMID 36189433)
- [mono-(2-ethylhexyl)phthalate co-treated with Tretinoin] results in increased expression of AVPR1A mRNA (PMID 36189433)
- [mono-(2-ethylhexyl)phthalate co-treated with Tretinoin] results in decreased expression of B3GAT1 mRNA (PMID 36189433)
- [mono-(2-ethylhexyl)phthalate co-treated with Tretinoin] results in decreased expression of B4GALNT3 mRNA (PMID 36189433)
- [mono-(2-ethylhexyl)phthalate co-treated with Tretinoin] results in decreased expression of BACE2 mRNA (PMID 36189433)
- [mono-(2-ethylhexyl)phthalate co-treated with CGA protein] results in decreased expression of BAD protein (PMID 20463053)
- [mono-(2-ethylhexyl)phthalate co-treated with Tretinoin] results in increased expression of BAIAP2L1 mRNA (PMID 36189433)
- [mono-(2-ethylhexyl)phthalate co-treated with Tretinoin] results in decreased expression of BARHL2 mRNA (PMID 36189433)
- [monoethyl phthalate co-treated with mono-(2-ethylhexyl)phthalate co-treated with monobutyl phthalate co-treated with monoisononylphthalate co-treated with mono-isobutyl phthalate co-treated with mono-benzyl phthalate] affects the expression of BASP1 mRNA (PMID 39752319)
- Acetylcysteine inhibits the reaction [mono-(2-ethylhexyl)phthalate results in increased expression of BAX mRNA] (PMID 23077170)
- Acetylcysteine inhibits the reaction [mono-(2-ethylhexyl)phthalate results in increased expression of BAX protein] (PMID 39307383)
- epigallocatechin gallate inhibits the reaction [mono-(2-ethylhexyl)phthalate results in increased expression of BAX protein] (PMID 37286014)
- GW 6471 inhibits the reaction [mono-(2-ethylhexyl)phthalate results in increased expression of BAX protein] (PMID 37979351)
- Melatonin inhibits the reaction [mono-(2-ethylhexyl)phthalate results in increased expression of BAX mRNA] (PMID 37975621)
